Relations of Homo sapiens RNA5SP221 in Comparative Toxicogenomics Database, through Pathway Commons

RNA5SP221 is affected by birabresib [PMID 35486664].